Caur_1157 regulon
Chloroflexus sp. Y-400-fl, RegPrecise 3

Biological process: Beta-glucosides utilization
Effector: Beta-glucoside
Regulator family: LacI
Regulator locus tag: Chy400_1181
Regulog: Caur_1157 - Chloroflexia
Regulator type: Transcription factor
Regulation mode: repressor
Size: 7 genes in 1 operons
Method: comparative genomics reconstruction; positions are relative to the first gene's start codon

Regulated operons:
- Caur_1157-Chy400_1180-Chy400_1179-Chy400_1178-Chy400_1177-Chy400_1176-bglB. Site: GACTGGAAGCGCTTTCACGG at -117 (score 5.6). Genes: Caur_1157 (Chy400_1181): Predicted transcriptional regulator for beta-glucoside utilization, LacI family; Chy400_1180: extracellular solute-binding protein family 1; Chy400_1179: binding-protein-dependent transport systems inner membrane component; Chy400_1178: binding-protein-dependent transport systems inner membrane component; Chy400_1177: glycoside hydrolase family 3 domain protein; Chy400_1176: glycoside hydrolase family 16; bglB (Chy400_1175): Beta-glucosidase (EC 3.2.1.21).
